Ankrah2021 - Genome scale metabolic model of Drosophila gut microbe Acetobacter fabarum (BioModels MODEL2002040002): Peptidoglycan Biosynthesis
Organism: Acetobacter fabarum
10 reactions and 8 genes.

reaction | equation | compartment | EC | gene rule | PMID
UAGCVT: UDP-N-acetylglucosamine 1-carboxyvinyltransferase | Phosphoenolpyruvate + UDP-N-acetyl-D-glucosamine => Phosphate + UDP-N-acetyl-3-O-(1-carboxyvinyl)-D-glucosamine | cytoplasm | 2.5.1.7 | HK20_00570 | -
UAPGR: UDP-N-acetylenolpyruvoylglucosamine reductase | H+ + NADPH + UDP-N-acetyl-3-O-(1-carboxyvinyl)-D-glucosamine => NADP+ + UDP-N-acetylmuramate | cytoplasm | 1.3.1.98 | HK20_12345 | -
UAMAS: UDP-N-acetylmuramoyl-L-alanine synthetase | L-Alanine + ATP + UDP-N-acetylmuramate => ADP + H+ + Phosphate + UDP-N-acetylmuramoyl-L-alanine | cytoplasm | 6.3.2.8 | HK20_12340 | -
UAMAGS: UDP-N-acetylmuramoyl-L-alanyl-D-glutamate synthetase | ATP + D-Glutamate + UDP-N-acetylmuramoyl-L-alanine => ADP + H+ + Phosphate + UDP-N-acetylmuramoyl-L-alanyl-D-glutamate | cytoplasm | 6.3.2.9 | HK20_12325 | -
UAAGDS: UDP-N-acetylmuramoyl-L-alanyl-D-glutamyl-meso-2,6-diaminopimelate synthetase | meso-2,6-Diaminoheptanedioate + ATP + UDP-N-acetylmuramoyl-L-alanyl-D-glutamate => ADP + H+ + Phosphate + UDP-N-acetylmuramoyl-L-alanyl-D-gamma-glutamyl-meso-2,6-diaminopimelate | cytoplasm | 6.3.2.13 | HK20_12310 | -
UGMDDS: UDP-N-acetylmuramoyl-L-alanyl-D-glutamyl-meso-2,6-diaminopimeloyl-D-alanyl-D-alanine synthetase | D-Alanyl-D-alanine + ATP + UDP-N-acetylmuramoyl-L-alanyl-D-gamma-glutamyl-meso-2,6-diaminopimelate => ADP + H+ + Phosphate + UDP-N-acetylmuramoyl-L-alanyl-D-glutamyl-meso-2,6-diaminopimeloyl-D-alanyl-D-alanine | cytoplasm | 6.3.2.15 | HK20_12315 | -
PAPPT3: Phospho-N-acetylmuramoyl-pentapeptide-transferase (meso-2,6-diaminopimelate) | Undecaprenyl phosphate + UDP-N-acetylmuramoyl-L-alanyl-D-glutamyl-meso-2,6-diaminopimeloyl-D-alanyl-D-alanine => Undecaprenyl-diphospho-N-acetylmuramoyl-L-alanyl-D-glutamyl-meso-2,6-diaminopimeloyl-D-alanyl-D-alanine + UMP | cytoplasm | 2.7.8.13 | HK20_12320 | -
UAGPT3: UDP-N-acetylglucosamine-N-acetylmuramyl-(pentapeptide)pyrophosphoryl-undecaprenol N-acetylglucosamine transferase | UDP-N-acetyl-D-glucosamine + Undecaprenyl-diphospho-N-acetylmuramoyl-L-alanyl-D-glutamyl-meso-2,6-diaminopimeloyl-D-alanyl-D-alanine => H+ + Undecaprenyl-diphospho-N-acetylmuramoyl-(N-acetylglucosamine)-L-ala-D-glu-meso-2,6-diaminopimeloyl-D-ala-D-ala + UDP | cytoplasm | 2.4.1.227 | HK20_12335 | -
PAPPT2: Phospho-N-acetylmuramoyl-pentapeptide-transferase (gamma-glutamate) | UDP-N-acetylmuramoyl-L-alanyl-D-glutamyl-L-lysyl-D-alanyl-D-alanine + Undecaprenyl phosphate <=> Undecaprenyl-diphospho-N-acetylmuramoyl-L-alanyl-gamma-D-glutamyl-L-lysyl-D-alanyl-D-alanine + UMP | cytoplasm | 2.7.8.13 | HK20_12320 | -
UAGPT2: UDP-N-acetylglucosamine-N-acetylmuramyl-(pentapeptide)pyrophosphoryl-undecaprenol N-acetylglucosamine transferase | Undecaprenyl-diphospho-N-acetylmuramoyl-L-alanyl-gamma-D-glutamyl-L-lysyl-D-alanyl-D-alanine + UDP-N-acetyl-D-glucosamine <=> H+ + Undecaprenyl-diphospho-N-acetylmuramoyl-(N-acetylglucosamine)-L-alanyl-gamma-D-glutamyl-L-lysyl-D-alanyl-D-alanine + UDP | cytoplasm | 2.4.1.227 | HK20_12335 | -

Genes: HK20_00570, HK20_12345, HK20_12340, HK20_12325, HK20_12310, HK20_12315, HK20_12320, HK20_12335